Meg3 (MGI:MGI:1202886)
GO-CAM causal activity model. Organism: Mus musculus.

Annotated activities:
- Meg3 acts causally upstream of or within multicellular organism growth [mutant phenotype: PMID 19264764]
- Meg3 acts causally upstream of or within in utero embryonic development [mutant phenotype: PMID 19264764]
- Meg3 acts causally upstream of or within liver development (results in development of liver) [mutant phenotype: PMID 19264764]
- Meg3 acts causally upstream of or within genomic imprinting [direct assay, mutant phenotype: PMID 20610486, PMID 23195472]
- Meg3 acts causally upstream of or within epigenetic programing of female pronucleus [mutant phenotype: PMID 20610486]
- Meg3 acts causally upstream of or within post-embryonic development [mutant phenotype: PMID 19264764]
- Meg3 acts causally upstream of or within determination of adult lifespan [mutant phenotype: PMID 19264764]
- Meg3 acts causally upstream of or within skeletal muscle tissue development [mutant phenotype: PMID 20610486]
- Meg3 acts causally upstream of or within lung alveolus development (results in development of alveolar system) [mutant phenotype: PMID 19264764]